One subsystem of Ankrah2021 - Genome scale metabolic model of Drosophila gut microbe Lactobacillus brevis (BioModels MODEL2002040005), a genome-scale metabolic model of Levilactobacillus brevis: 9 reactions and 10 genes.

reaction | equation | compartment | EC | gene rule | PMID
UDP-N-acetylglucosamine 1-carboxyvinyltransferase | Phosphoenolpyruvate + UDP-N-acetyl-D-glucosamine -> Phosphate + UDP-N-acetyl-3-O-(1-carboxyvinyl)-D-glucosamine | cytoplasm | 2.5.1.7 | LbDm2_0650 or LbDm2_2345 | -
UDP-N-acetylenolpyruvoylglucosamine reductase | H+ + NADPH + UDP-N-acetyl-3-O-(1-carboxyvinyl)-D-glucosamine -> NADP+ + UDP-N-acetylmuramate | cytoplasm | 1.3.1.98 | LbDm2_0573 | -
UDP-N-acetylmuramoyl-L-alanine synthetase | L-Alanine + ATP + UDP-N-acetylmuramate -> ADP + H+ + Phosphate + UDP-N-acetylmuramoyl-L-alanine | cytoplasm | 6.3.2.8 | LbDm2_0412 | -
UDP-N-acetylmuramoyl-L-alanyl-D-glutamate synthetase | ATP + D-Glutamate + UDP-N-acetylmuramoyl-L-alanine -> ADP + H+ + Phosphate + UDP-N-acetylmuramoyl-L-alanyl-D-glutamate | cytoplasm | 6.3.2.9 | LbDm2_2593 | -
UDP-N-acetylmuramoyl-L-alanyl-D-glutamyl-meso-2,6-diaminopimelate synthetase | meso-2,6-Diaminoheptanedioate + ATP + UDP-N-acetylmuramoyl-L-alanyl-D-glutamate -> ADP + H+ + Phosphate + UDP-N-acetylmuramoyl-L-alanyl-D-gamma-glutamyl-meso-2,6-diaminopimelate | cytoplasm | 6.3.2.13 | LbDm2_1243 | -
UDP-N-acetylmuramoyl-L-alanyl-D-glutamyl-meso-2,6-diaminopimeloyl-D-alanyl-D-alanine synthetase | D-Alanyl-D-alanine + ATP + UDP-N-acetylmuramoyl-L-alanyl-D-gamma-glutamyl-meso-2,6-diaminopimelate -> ADP + H+ + Phosphate + UDP-N-acetylmuramoyl-L-alanyl-D-glutamyl-meso-2,6-diaminopimeloyl-D-alanyl-D-alanine | cytoplasm | 6.3.2.15 | LbDm2_2363 | -
Phospho-N-acetylmuramoyl-pentapeptide-transferase (meso-2,6-diaminopimelate) | Undecaprenyl phosphate + UDP-N-acetylmuramoyl-L-alanyl-D-glutamyl-meso-2,6-diaminopimeloyl-D-alanyl-D-alanine -> Undecaprenyl-diphospho-N-acetylmuramoyl-L-alanyl-D-glutamyl-meso-2,6-diaminopimeloyl-D-alanyl-D-alanine + UMP | cytoplasm | 2.7.8.13 | LbDm2_2594 | -
UDP-N-acetylglucosamine-N-acetylmuramyl-(pentapeptide)pyrophosphoryl-undecaprenol N-acetylglucosamine transferase | UDP-N-acetyl-D-glucosamine + Undecaprenyl-diphospho-N-acetylmuramoyl-L-alanyl-D-glutamyl-meso-2,6-diaminopimeloyl-D-alanyl-D-alanine -> H+ + Undecaprenyl-diphospho-N-acetylmuramoyl-(N-acetylglucosamine)-L-ala-D-glu-meso-2,6-diaminopimeloyl-D-ala-D-ala + UDP | cytoplasm | 2.4.1.227 | LbDm2_2592 | -
TAPGL4 | undecaprenyl-teichoic acid with ribitol -> teichoic acid containing ribitol-P + Undecaprenyl phosphate | cytoplasm | - | non-geneassociatedreaction | -

Genes: LbDm2_0650, LbDm2_2345, LbDm2_0573, LbDm2_0412, LbDm2_2593, LbDm2_1243, LbDm2_2363, LbDm2_2594, LbDm2_2592, non-geneassociatedreaction

Subsystem: Peptidoglycan Biosynthesis